SPTY2D1: innate immunity interactions
Curated in InnateDB. Organism: Homo sapiens.

ZRSR2 interacts with SPTY2D1 (physical association). anti tag coimmunoprecipitation, epithelial cell, embryonic kidney cell line, PMID 26186194